lutein biosynthesis

Source: MetaCyc pathway diagram

Identifier: PWY-5947

Processes:
1. δ-carotene => α-carotene
   catalysed by: lycopene β-cyclase; OSJNBb0031B09.22
2. α-carotene + NADPH + O2 + H+ => H2O + NADP+ + zeinoxanthin
   catalysed by: β-ring hydroxylase
3. H+ + O2 + zeinoxanthin + NADPH => lutein + H2O + NADP+
   catalysed by: carotene ε-monooxygenase
